Curated chemical-gene interactions, Comparative Toxicogenomics Database
Organism: Homo sapiens

Effects on cell and tissue processes:
- the compound inhibits the reaction [Copper results in increased membrane lipid catabolic process], in Plasma (PMID 12153445)

Compound: GWC20 (MeSH C470988)
